SOS1 (Homo sapiens): relations recorded in NCI Pathway Interaction Database
The pairs below are inferred automatically from reactions and complexes. Any citations are for those, not for the pair itself.

SOS1 catalyses a step that follows the step catalysed by PIP5K1A [PMID 1374290, 1374684, 1376928, 1381348, 1599430, 1652056 and 172 more]; PIP5K1B [PMID 1374290, 1374684, 1376928, 1381348, 1599430, 1652056 and 175 more]; PITPNA [PMID 1652056, 7982920, 8052307, 9029085, 9307042, 9593664 and 24 more].